Organism: Homo sapiens

Regulation collected from pathway and interaction resources:
FOXP3 (Forkhead box protein P3) regulates transcription of [this gene product] [HTRIdb; PMID 20554955]

Intercellular roles and location: ecm, plasma membrane, receptor

Target: TRDV1
Identifier: A0A1B0GX56
Protein name: T cell receptor delta variable 1